A KEGG ortholog group

Functional classification:
* KEGG Orthology (KO) > Brite Hierarchies > Protein families: genetic information processing > Spliceosome
* KEGG Orthology (KO) > Brite Hierarchies > RNA family > Non-coding RNAs
* Spliceosome > Splicing related RNAs
* Non-coding RNAs > Other eukaryotic RNA > Small Cajal body-specific RNA

Name of this ortholog: small Cajal body-specific RNA 18
KEGG ortholog K27172
Symbol: SCARNA18, U109

Genes in model organisms:
* Homo sapiens (human): SCARNA18B, 124900433, 124900482, 124900483, 124900484, 124903808, 124904380, 124906189, SCARNA18
* Mus musculus (house mouse): Gm25663, Gm24507, Gm25443, Gm23897
* Rattus norvegicus (rat): 120093484, 120094022, 120094023, Scarna18b, Scarna18

References:
* Gu AD et al. A novel experimental approach for systematic identification of box H/ACA snoRNAs from eukaryotes. Nucleic Acids Res 33:e194 (2005) doi:10.1093/nar/gni185
